# DNA polymerase III subunit alpha (dnaE, PA3640)

Organism: Pseudomonas aeruginosa PAO1
Location: Cytoplasm
General function: Involved in 3'-5' exonuclease activity
Specific function: DNA polymerase III is a complex, multichain enzyme responsible for most of the replicative synthesis in bacteria. This DNA polymerase also exhibits 3' to 5' exonuclease activity. The alpha chain is the DNA polymerase

## Reactions
Deoxynucleoside triphosphate + DNA <=> Pyrophosphate
Deoxynucleoside triphosphate + DNA(n) => Pyrophosphate + DNA(n+1)

## Metabolites
dATP; dCTP; dGTP; Pyrophosphate; Thymidine 5'-triphosphate

## Gene Ontology
Component: cell part; cytoplasm; intracellular part
Function: 3'-5' exonuclease activity; binding; catalytic activity; DNA binding; DNA polymerase activity; DNA-directed DNA polymerase activity; exonuclease activity; hydrolase activity; hydrolase activity, acting on ester bonds; nuclease activity; nucleic acid binding; nucleotidyltransferase activity; transferase activity; transferase activity, transferring phosphorus-containing groups
Process: cellular macromolecule metabolic process; DNA metabolic process; DNA replication; macromolecule metabolic process; metabolic process